Pathway figure: Proposed pathway of prolonged EtOH activation of PP1 resulting in decreased stimulated cilia beating
Paper: Inhibition of protein phosphatase 1 reverses alcohol-induced ciliary dysfunction. Michael E. Price, et al. Am J Physiol Lung Cell Mol Physiol. 2015 Mar 15;308(6):L577-L585. PMC4360059, F8
Candidate Homo sapiens genes, from OCR of the figure and alias matching: PRKAR2B, PRKACG, PRKAR2A, PRKACA, PRKACB, HSP90AB1, PRKAR1A, PRKAR1B, HSP90B1, TRAP1, PRKG1, NOS3

Caption: Proposed pathway of prolonged EtOH activation of PP1 resulting in decreased stimulated cilia beating. Prolonged EtOH activates PP1, which dephosphorylates a 41-kDa substrate, resulting in desensitization of PKA and decreased cilia beat response. HSP90, heat shock protein 90; eNOS, endothelial nitric oxide synthase; NO, nitric oxide.
